Pathway figure: Major steps in the HR pathway in budding yeast
Paper: Poetry in motion: Increased chromosomal mobility after DNA damage. Michael J. Smith, et al. DNA Repair (Amst). ;56:102-108. PMC5567867, F1
Possible Homo sapiens genes, matched automatically to the figure's text: ATR, RAD51, RAD52

Caption: Major steps in the HR pathway in budding yeast. After DSB formation, the break is recognized by the MRX (Mre11, Rad50, Xrs2) complex along with the cofactor Sae2 to initiate initial 5′ resection. Then, Sgs1, Dna2 and Exo1 (not shown) cooperate to catalyze more extensive resection, revealing 3′ ssDNA tracts, which are bound by the single-strand binding protein RPA. Proteins involved in checkpoint signaling bind to RPA, such as the 9-1-1 complex and the ATR homolog Mec1 and its DNA binding partner Ddc2. Rad52, a recombination mediator, catalyzes the exchange of RPA for the recombinase Rad51, which forms filaments on ssDNA. These filaments invade dsDNA sequences to find homology, and form a D-Loop structure. Later, the second end can be captured to form double Holliday junctions, which can be resolved following repair to yield both crossover and non-crossover products.
